Retromer-mediated sorting in Alzheimer’s disease (AD)
Role of the Retromer Complex in Neurodegenerative Diseases. Chaosi Li, et al. Front Aging Neurosci. 2016;8:42. PMC4772447, F2

Retromer-mediated sorting in Alzheimer’s disease (AD). In microglia, retromer regulates the recycling pathway of phagocytic receptors to the cell surface for reuse, such as CD36 which can promote Aβ clearance. Retromer dysfunction decreases the recycle efficiency of phagocytic receptors, which leads to microglia abnormalities. BACE is response to cleave the amyloid precursor protein (APP) to Aβ (of varying lengths), and BACE is more activity in endosomes compartments because of low PH. In neuron, retromer retrievals its sorting receptor SorLA and SorLA from endosomes to TGN. (1) SorCS1 modulates retrograde TGN trafficking of APP from endosomal compartments resulting in increased APP localization to the TGN and decreased Aβ. (2) SorLA functions in slowing APP exit from the TGN into the secretory pathway whereby interacts with APP blocks the ability of APP to form homodimers, which are the preferred substrates of secretase. Secondly, SORL1 acts as a molecular link between APP and BACE and inhibits BACE interacts with APP in Golgi, which reduces cleavage of APP.
